Pathway figure: Arabidopsis Lipins, PDAT1 Acyltransferase, and SDP1 Triacylglycerol Lipase Synergistically Direct Fatty Acids toward Beta-Oxidation, Thereby Maintaining Membrane Lipid Homeostasis
Paper: Arabidopsis Lipins, PDAT1 Acyltransferase, and SDP1 Triacylglycerol Lipase Synergistically Direct Fatty Acids toward β-Oxidation, Thereby Maintaining Membrane Lipid Homeostasis. Jilian Fan, et al. Plant Cell. 2014 Oct;26(10):4119-4134. PMC4247580, F10
Possible Homo sapiens genes, matched automatically to the figure's text: FAS, LPL, PC

Caption: Model for the Proposed Pathway of Oxidation in Leaves of the Wild Type and the tgd1-1 Mutant.The model proposes that released by SDP1 from stored in cytosolic are the direct substrates for peroxisomal β-oxidation and that PDAT1 plays a critical role in diverting from membrane lipid synthesis to storage. exported from the plastid are first incorporated into via an acyl editing cycle. Acyl groups released from acyl editing are used predominantly for sequential acylation of glycerol-3-phosphate to produce . Dephosphorylation of by PAH1/2 generates , which in the wild-type leaves is mostly used for the de novo synthesis of extraplastidic phospholipids, including . A major portion of derivatives are returned to the plastid to support the eukaryotic pathway of thylakoid glycolipid (GL) synthesis. In the tgd1-1 mutant, a compromised (X) eukaryotic GL pathway enhances (green arrows) not only synthesis but also peroxisomal β-oxidation through and . A substantial fraction of acyl chains in tgd1-1 are channeled into peroxisomal β-oxidation through SFR2-mediated production. LPC, lysophosphatidylcholine; LPL, lysophospholipid; OG, oligogalactolipid; PL, phospholipid.
